6,8a-Seco-6,8a-deoxy-5-oxoavermectin ''1a'' aglycone (cpd08774) in ModelSEED biochemistry

formula C34H48O7, charge 0, mass 568.0; SMILES CCC(C)[C@H]1O[C@]2(C=C[C@@H]1C)C[C@@H]1C[C@@H](C/C=C(\C)[C@@H](O)[C@@H](C)/C=C/C=C(\C)[C@]3(O)CC(=O)C(C)=C[C@H]3C(=O)O1)O2; InChIKey WMIUFIWIPJRLMD-AUPSCVIISA-N

KEGG C11977

Formed in:
- 7 Malonyl-CoA + 2-Methylbutyryl-CoA + 5 Methylmalonyl-CoA <=> 13 CoA + 12 CO2 + 6,8a-Seco-6,8a-deoxy-5-oxoavermectin ''1a'' aglycone (rxn04342)
- 9 NADPH + 21 H+ + 7 Malonyl-CoA + 2-Methylbutyryl-CoA + 5 Methylmalonyl-CoA => 6 H2O + 9 NADP + 13 CoA + 12 CO2 + 6,8a-Seco-6,8a-deoxy-5-oxoavermectin ''1a'' aglycone (rxn15624)
- 9 NADPH + 21 H+ + 7 Malonyl-CoA + 2-Methylbutyryl-CoA + 5 L-methylmalonyl-CoA => 6 H2O + 9 NADP + 13 CoA + 12 CO2 + 6,8a-Seco-6,8a-deoxy-5-oxoavermectin ''1a'' aglycone (rxn15625)
Consumed in:
- NADPH + O2 + 6,8a-Seco-6,8a-deoxy-5-oxoavermectin ''1a'' aglycone => H2O + NADP + H+ + 5-Oxoavermectin ''1a'' aglycone (rxn04328, EC 1.14.-.-)